A human disease entry

Genes:
  RBP4 (retinol binding protein 4)

The disease described above: Retinal dystrophy, iris coloboma, and comedogenic acne syndrome
KEGG disease H02291
Category: Nervous system disease

Retinal dystrophy, iris coloboma, and comedogenic acne syndrome (RDCCAS) is an early onset, progressive, and severe autosomal recessive retinitis pigmentosa. It is characterized by developmental abnormalities including patent ductus arteriosus and chorioretinal and iris colobomas. Some developed severe acne. In addition, the patients exhibited severe vitamin A deficiency, and diminished serum retinol levels. A homozygous splice site variant in the gene encoding retinol binding protein (RBP4) has been identified. RBP4 is the carrier of retinol in human plasma and is involved in transport of retinol from liver to peripheral tissue including the retina.

Classification:
  Human diseases in ICD-11 classification > 09 Diseases of the visual system > Disorders of the eyeball posterior segment > Disorders of the retina > 9B70  Inherited retinal dystrophies

Cross-references:
  ICD-11: 9B70
  OMIM: 615147

References:
  Biesalski HK et al. Biochemical but not clinical vitamin A deficiency results from mutations in the gene for retinol binding protein. Am J Clin Nutr 69:931-6 (1999) doi:10.1093/ajcn/69.5.931
  Cukras C et al. Exome analysis identified a novel mutation in the RBP4 gene in a consanguineous pedigree with retinal dystrophy and developmental abnormalities. PLoS One 7:e50205 (2012) doi:10.1371/journal.pone.0050205
